Organism: Synechocystis sp. (strain ATCC 27184 / PCC 6803 / Kazusa)

Sub-pathway: sulfite from sulfate
Step 1 of 3: Sulfate adenylyltransferase, gene sat (slr1165), UniProt P74241, EC 2.7.7.4
  sulfate + ATP + H(+) = adenosine 5'-phosphosulfate + diphosphate [RHEA:18133]
Step 2 of 3: Probable adenylyl-sulfate kinase, gene cysC (slr0676), UniProt P72940, EC 2.7.1.25
  adenosine 5'-phosphosulfate + ATP = 3'-phosphoadenylyl sulfate + ADP + H(+) [RHEA:24152]
  Function: Catalyzes the synthesis of activated sulfate.
Step 3 of 3: Phosphoadenosine 5'-phosphosulfate reductase, gene cysH (slr1791), UniProt P72794, EC 1.8.4.8
  [thioredoxin]-disulfide + sulfite + adenosine 3',5'-bisphosphate + 2 H(+) = [thioredoxin]-dithiol + 3'-phosphoadenylyl sulfate [RHEA:11724]
  Location: Cytoplasm
  Function: Catalyzes the formation of sulfite from phosphoadenosine 5'-phosphosulfate (PAPS) using thioredoxin as an electron donor.
  Evidence for the pathway: by sequence model

Pathway: hydrogen sulfide biosynthesis (sulfur metabolism) in Synechocystis sp. (strain ATCC 27184 / PCC 6803 / Kazusa).
